Organism: Bos taurus
Type: enzyme
EC: 5.3.1.23
General function: Translation, ribosomal structure and biogenesis
Specific function: Catalyzes the interconversion of methylthioribose-1-phosphate (MTR-1-P) into methylthioribulose-1-phosphate (MTRu-1-P).

## Pathways
Amino-acid biosynthesis; L-methionine biosynthesis via salvage pathway; L-methionine from S-methyl-5-thio-alpha-D-ribose 1-phosphate: step 1/6

## Associated metabolites
5-Methylthioribose 1-phosphate; 5-Methylthioribulose 1-phosphate

Protein: Methylthioribose-1-phosphate isomerase (gene MRI1, UniProt Q2NL31, BMDBP01077)